EC 2.4.1.120, sinapate 1-glucosyltransferase (SABIO-RK enzyme)
Other names: UDP-glucose:sinapate D-glucosyltransferase; uridine diphosphoglucose-sinapate glucosyltransferase; UDP-glucose:sinapic acid glucosyltransferase; uridine 5'-diphosphoglucose-hydroxycinnamic acid acylglucosyltransferase
Class: Transferases > Glycosyltransferases > Hexosyltransferases

Reactions measured:
- UDPglucose + Sinapate <-> UDP + 1-Sinapoyl-D-glucose